Endoplasmic reticulum stress targeted therapy for breast cancer
Endoplasmic reticulum stress targeted therapy for breast cancer. Di Xu, et al. Cell Commun Signal. 2022;20:174. PMC9639265, F2

UPR Signaling in ERα+ BC. In ERα+ BC cells, ERα can open IP3R calcium channels through PLCγ activity and then induce rapid anticipatory activation of the UPR. The IRE1α-XBP1s pathway is activated to reestablish ER homeostasis. PERK-eIF2α-ATF4 can be activated to induce expression of apoptosis genes, such as CHOP. PERK can also be activated to promote apoptosis through TNFα expression promoted by NF-κB. The drugs targeting ERS-associated signaling pathways in ER+ BC are listed. Red represents pathway inhibitors and green represents pathway activators

Automatic matches of the figure's words to Homo sapiens gene names (unchecked): XBP1, ATF4, STAT3, TNF
Automatic matches of the figure's words to Mus musculus gene names (unchecked): E2R, Xbp1, Atf4, Stat3, Tnf
